Pdcd6ip: innate immunity interactions
Curated in InnateDB. Organism: Mus musculus.

Eed interacts with Pdcd6ip (physical association). coimmunoprecipitation, stem cell, embryo, PMID 24457600; affinity chromatography technology, PMID 24457600
LGALS3 interacts with Pdcd6ip (physical association). coimmunoprecipitation, epithelial cell, embryonic kidney cell line, PMID 19706535; anti bait coimmunoprecipitation, PMID 19706535